N-vinyl-2-pyrrolidinone
Rattus norvegicus, Comparative Toxicogenomics Database, MeSH C042670

Interactions in context:
- [N-vinyl-2-pyrrolidinone binds to N-vinyl-2-pyrrolidinone] which results in increased expression of ABCC2 mRNA (PMID 22037397)
- [N-vinyl-2-pyrrolidinone binds to N-vinyl-2-pyrrolidinone] which results in increased expression of ABCC3 mRNA (PMID 22037397)
- [N-vinyl-2-pyrrolidinone binds to N-vinyl-2-pyrrolidinone] which results in increased expression of AKT1 mRNA (PMID 22037397)
- [N-vinyl-2-pyrrolidinone binds to N-vinyl-2-pyrrolidinone] which results in increased expression of AKT2 mRNA (PMID 22037397)
- [N-vinyl-2-pyrrolidinone binds to N-vinyl-2-pyrrolidinone] which results in increased expression of BCAR1 mRNA (PMID 22037397)
- [N-vinyl-2-pyrrolidinone binds to N-vinyl-2-pyrrolidinone] which results in increased expression of CAPN1 mRNA (PMID 22037397)
- [N-vinyl-2-pyrrolidinone binds to N-vinyl-2-pyrrolidinone] which results in increased expression of CRK mRNA (PMID 22037397)
- [N-vinyl-2-pyrrolidinone binds to N-vinyl-2-pyrrolidinone] which results in increased expression of CSNK1D mRNA (PMID 22037397)
- [N-vinyl-2-pyrrolidinone binds to N-vinyl-2-pyrrolidinone] which results in increased expression of CSNK1E mRNA (PMID 22037397)
- [N-vinyl-2-pyrrolidinone binds to N-vinyl-2-pyrrolidinone] which results in increased expression of CSNK2A1 mRNA (PMID 22037397)
- [N-vinyl-2-pyrrolidinone binds to N-vinyl-2-pyrrolidinone] which results in increased expression of CSNK2A2 mRNA (PMID 22037397)
- [N-vinyl-2-pyrrolidinone binds to N-vinyl-2-pyrrolidinone] which results in increased expression of CYP2B1 mRNA (PMID 22037397)
- [N-vinyl-2-pyrrolidinone binds to N-vinyl-2-pyrrolidinone] which results in increased expression of CYP3A23-3A1 mRNA (PMID 22037397)
- [N-vinyl-2-pyrrolidinone binds to N-vinyl-2-pyrrolidinone] which results in increased expression of CYP3A9 mRNA (PMID 22037397)
- [N-vinyl-2-pyrrolidinone binds to N-vinyl-2-pyrrolidinone] which results in increased expression of DDR1 mRNA (PMID 22037397)
- [N-vinyl-2-pyrrolidinone binds to N-vinyl-2-pyrrolidinone] which results in increased expression of FOXG1 mRNA (PMID 22037397)
- [N-vinyl-2-pyrrolidinone binds to N-vinyl-2-pyrrolidinone] which affects the expression of HDAC1 mRNA (PMID 22037397)
- [N-vinyl-2-pyrrolidinone binds to N-vinyl-2-pyrrolidinone] which results in increased expression of ILK mRNA (PMID 22037397)
- [N-vinyl-2-pyrrolidinone binds to N-vinyl-2-pyrrolidinone] which results in increased expression of LEF1 mRNA (PMID 22037397)
- [N-vinyl-2-pyrrolidinone binds to N-vinyl-2-pyrrolidinone] which affects the expression of MDM2 mRNA (PMID 22037397)
- [N-vinyl-2-pyrrolidinone binds to N-vinyl-2-pyrrolidinone] which results in increased expression of PIK3R2 mRNA (PMID 22037397)
- [N-vinyl-2-pyrrolidinone binds to N-vinyl-2-pyrrolidinone] which results in increased expression of PPP2R1A mRNA (PMID 22037397)
- [N-vinyl-2-pyrrolidinone binds to N-vinyl-2-pyrrolidinone] which affects the expression of SLC5A5 mRNA (PMID 22037397)
- [N-vinyl-2-pyrrolidinone binds to N-vinyl-2-pyrrolidinone] which results in increased expression of TCF3 mRNA (PMID 22037397)
- [N-vinyl-2-pyrrolidinone binds to N-vinyl-2-pyrrolidinone] which results in increased expression of TGFB1 mRNA (PMID 22037397)
- [N-vinyl-2-pyrrolidinone binds to N-vinyl-2-pyrrolidinone] which results in increased expression of TGFBR2 mRNA (PMID 22037397)
- [N-vinyl-2-pyrrolidinone binds to N-vinyl-2-pyrrolidinone] which results in increased expression of TPO mRNA (PMID 22037397)
- [N-vinyl-2-pyrrolidinone binds to N-vinyl-2-pyrrolidinone] which results in increased expression of TSHB protein (PMID 22037397)
- [N-vinyl-2-pyrrolidinone binds to N-vinyl-2-pyrrolidinone] which results in increased expression of UGT2B1 mRNA (PMID 22037397)
- [N-vinyl-2-pyrrolidinone binds to N-vinyl-2-pyrrolidinone] which results in increased expression of WNT4 mRNA (PMID 22037397)
